Organism: Homo sapiens
Source: OmniPath curated transcription factor targets

Targets, with the resources that list them (20):
- ANGPT2 (angiopoietin 2): CollecTRI, TRRUST; PMID 12434420
- AR (androgen receptor): CollecTRI, TRRUST; PMID 23961993
- BHLHE40 (basic helix-loop-helix family member e40): TRRUST; PMID 11278694
- CA12 (carbonic anhydrase 12): CollecTRI, TRRUST; PMID 9770531
- CA9 (carbonic anhydrase 9): CollecTRI, TRRUST; PMID 15754010
- CCND1 (cyclin D1): CollecTRI, TRRUST; PMID 19238077
- CDKN1B (cyclin dependent kinase inhibitor 1B): CollecTRI, TRRUST; PMID 10778984
- CDKN1C (cyclin dependent kinase inhibitor 1C): CollecTRI, SIGNOR, TRRUST; PMID 15824735
- COL4A2 (collagen type IV alpha 2 chain): CollecTRI, TRRUST; PMID 17700531
- CXCR4 (C-X-C motif chemokine receptor 4): CollecTRI, TRRUST; PMID 13679920
- DAB2 (DAB adaptor protein 2): CollecTRI, SIGNOR, TRRUST; PMID 15824735
- HIF1A (hypoxia inducible factor 1 subunit alpha): CollecTRI, TRRUST; PMID 11727931, 11987242, 19238077
- IGF1R (insulin like growth factor 1 receptor): CollecTRI, TRRUST; PMID 17486080, 19509240
- KLF10 (KLF transcription factor 10): CollecTRI, SIGNOR, TRRUST; PMID 18359287
- NMU (neuromedin U): CollecTRI, TRRUST; PMID 21791076
- SPARC (secreted protein acidic and cysteine rich): CollecTRI, SIGNOR, TRRUST; PMID 15824735
- TCF4 (transcription factor 4): CollecTRI, TRRUST; PMID 16407833
- TFRC (transferrin receptor): CollecTRI, TRRUST; PMID 15985433
- TP53 (tumor protein p53): CollecTRI, TRRUST; PMID 22071692
- VEGFA (vascular endothelial growth factor A): CollecTRI, TRRUST; PMID 10189987, 10581162, 10804089, 12539169, 12912922, 19801654, 7533661, 8625303 and 4 more

Transcription factor: VHL (von Hippel-Lindau tumor suppressor)
